Pathway: branched-chain fatty acid metabolism
Organism: Mycobacterium tuberculosis (strain CDC 1551 / Oshkosh)

Class: Lipid metabolism

Member: Methyl-branched lipid omega-hydroxylase, gene cyp124 (MT2328), UniProt P9WPP2, EC 1.14.15.14, 1.14.15.28
  a methyl-branched lipid + O2 + 2 reduced ferredoxin [iron-sulfur] cluster + 2 H(+) = an omega-hydroxy-methyl-branched lipid + H2O + 2 oxidized ferredoxin [iron-sulfur] cluster.
  cholest-4-en-3-one + 6 reduced [2Fe-2S]-[ferredoxin] + 3 O2 + 5 H(+) = (25R)-3-oxocholest-4-en-26-oate + 6 oxidized [2Fe-2S]-[ferredoxin] + 4 H2O [RHEA:49996]
  Cofactors: heme
  Evidence for the pathway: by similarity
